N-acetyl-D-phenylalanine = N-acetyl-L-phenylalanine
Rhea reaction RHEA:62772

Participants:
- N-acetyl-D-phenylalanine [N-acetyl-D-phenylalaninate]: CHEBI:143878; formula C11H12NO3, charge -1; SMILES CC(=O)N[C@H](Cc1ccccc1)C(=O)[O-]
- N-acetyl-L-phenylalanine [N-acetyl-L-phenylalaninate]: CHEBI:57702; formula C11H12NO3, charge -1; SMILES CC(=O)N[C@@H](Cc1ccccc1)C(=O)[O-]
Reaction SMILES (left to right): CC(=O)N[C@H](CC1=CC=CC=C1)C(=O)[O-]>>CC(=O)N[C@@H](CC1=CC=CC=C1)C(=O)[O-]
Status: approved, chemically balanced.
Gene Ontology function: GO:0047661 amino-acid racemase activity
Specific form of: an L-alpha-amino acid = a D-alpha-amino acid (RHEA:18317)

Enzymes curated in Swiss-Prot (2 proteins, 2 organisms):
- Deinococcus radiodurans (strain ATCC 13939 / DSM 20539 / JCM 16871 / CCUG 27074 / LMG 4051 / NBRC 15346 / NCIMB 9279 / VKM B-1422 / R1): DR_0044, N-succinylamino acid racemase (Q9RYA6; experimental; PMID:15313614)
- Geobacillus kaustophilus: menC, o-succinylbenzoate synthase (B1A612; experimental)

Literature: PMID:15313614
